Organism: Pasteurella multocida (strain Pm70)

Sub-pathway: D-ribose 5-phosphate from beta-D-ribopyranose
Step 1 of 2: D-ribose pyranase, gene rbsD (PM0156), UniProt Q9CP97, EC 5.4.99.62
  beta-D-ribopyranose = beta-D-ribofuranose [RHEA:25432]
  Location: Cytoplasm
  Function: Catalyzes the interconversion of beta-pyran and beta-furan forms of D-ribose.
  Evidence for the pathway: by sequence model

Pathway: D-ribose degradation (carbohydrate metabolism) in Pasteurella multocida (strain Pm70).
